MSN5 (SGD:S000002743)
GO-CAM causal activity model. Organism: Saccharomyces cerevisiae S288C.

Annotated activities:
- MSN5 acts in tRNA re-export from nucleus [PMID 20032305]
- MSN5 acts in protein export from nucleus [PMID 9853758]
- MSN5 has nuclear export signal receptor activity [PMID 9214382]
- MSN5 has protein binding; input SWI6 [PMID 12697814]
Other statements:
- MSN5 (located in cytoplasm) [PMID 17020589]
- MSN5 (located in nucleus) [PMID 10545454]